Curated chemical-gene interactions, Comparative Toxicogenomics Database
Organism: Chironomus riparius

The compound results in increased expression of mRNA:
- ERR (PMID 20304459)
- RPS3 (PMID 22609975)

The compound results in decreased expression of mRNA:
- ECR (PMID 21684242)

Compound: Diethylhexyl Phthalate (MeSH D004051)
